Source: MiMeDB, the Microbial Metabolites Database

## Reactions (main precursor => main product)
CL(10:0/15:1(9Z)/16:1(9Z)/27:1(11Z)) => 2-MLCL(16:1(9Z)/27:1(11Z)/10:0/0:0); enzyme: Cardiolipin-specific deacylase 1, mitochondrial; found in 2 microbes, among them Saccharomyces cerevisiae, Schizosaccharomyces pombe; source RHEA
CL(10:0/15:1(9Z)/16:1(9Z)/27:1(9Z)) => 2-MLCL(16:1(9Z)/27:1(9Z)/10:0/0:0); enzyme: Cardiolipin-specific deacylase 1, mitochondrial; found in 2 microbes, among them Saccharomyces cerevisiae, Schizosaccharomyces pombe; source RHEA
CL(10:0/15:1(9Z)/16:1(9Z)/29:0) => 2-MLCL(16:1(9Z)/29:0/10:0/0:0); enzyme: Cardiolipin-specific deacylase 1, mitochondrial; found in 2 microbes, among them Saccharomyces cerevisiae, Schizosaccharomyces pombe; source RHEA
CL(10:0/15:1(9Z)/18:0/23:1(11Z)) => 2-MLCL(18:0/23:1(11Z)/10:0/0:0); enzyme: Cardiolipin-specific deacylase 1, mitochondrial; found in 2 microbes, among them Saccharomyces cerevisiae, Schizosaccharomyces pombe; source RHEA
CL(10:0/15:1(9Z)/18:0/23:1(9Z)) => 2-MLCL(18:0/23:1(9Z)/10:0/0:0); enzyme: Cardiolipin-specific deacylase 1, mitochondrial; found in 2 microbes, among them Saccharomyces cerevisiae, Schizosaccharomyces pombe; source RHEA
CL(10:0/15:1(9Z)/18:0/25:0) => 2-MLCL(18:0/25:0/10:0/0:0); enzyme: Cardiolipin-specific deacylase 1, mitochondrial; found in 2 microbes, among them Saccharomyces cerevisiae, Schizosaccharomyces pombe; source RHEA
CL(10:0/15:1(9Z)/18:0/25:1(11Z)) => 2-MLCL(18:0/25:1(11Z)/10:0/0:0); enzyme: Cardiolipin-specific deacylase 1, mitochondrial; found in 2 microbes, among them Saccharomyces cerevisiae, Schizosaccharomyces pombe; source RHEA
CL(10:0/15:1(9Z)/18:0/25:1(9Z)) => 2-MLCL(18:0/25:1(9Z)/10:0/0:0); enzyme: Cardiolipin-specific deacylase 1, mitochondrial; found in 2 microbes, among them Saccharomyces cerevisiae, Schizosaccharomyces pombe; source RHEA
CL(10:0/15:1(9Z)/18:0/27:0) => 2-MLCL(18:0/27:0/10:0/0:0); enzyme: Cardiolipin-specific deacylase 1, mitochondrial; found in 2 microbes, among them Saccharomyces cerevisiae, Schizosaccharomyces pombe; source RHEA
CL(10:0/15:1(9Z)/18:0/27:1(11Z)) => 2-MLCL(18:0/27:1(11Z)/10:0/0:0); enzyme: Cardiolipin-specific deacylase 1, mitochondrial; found in 2 microbes, among them Saccharomyces cerevisiae, Schizosaccharomyces pombe; source RHEA
CL(10:0/15:1(9Z)/18:0/27:1(9Z)) => 2-MLCL(18:0/27:1(9Z)/10:0/0:0); enzyme: Cardiolipin-specific deacylase 1, mitochondrial; found in 2 microbes, among them Saccharomyces cerevisiae, Schizosaccharomyces pombe; source RHEA
CL(10:0/15:1(9Z)/18:0/29:0) => 2-MLCL(18:0/29:0/10:0/0:0); enzyme: Cardiolipin-specific deacylase 1, mitochondrial; found in 2 microbes, among them Saccharomyces cerevisiae, Schizosaccharomyces pombe; source RHEA
CL(10:0/15:1(9Z)/18:1(11Z)/23:1(11Z)) => 2-MLCL(18:1(11Z)/23:1(11Z)/10:0/0:0); enzyme: Cardiolipin-specific deacylase 1, mitochondrial; found in 2 microbes, among them Saccharomyces cerevisiae, Schizosaccharomyces pombe; source RHEA
CL(10:0/15:1(9Z)/18:1(11Z)/23:1(9Z)) => 2-MLCL(18:1(11Z)/23:1(9Z)/10:0/0:0); enzyme: Cardiolipin-specific deacylase 1, mitochondrial; found in 2 microbes, among them Saccharomyces cerevisiae, Schizosaccharomyces pombe; source RHEA
CL(10:0/15:1(9Z)/18:1(11Z)/25:0) => 2-MLCL(18:1(11Z)/25:0/10:0/0:0); enzyme: Cardiolipin-specific deacylase 1, mitochondrial; found in 2 microbes, among them Saccharomyces cerevisiae, Schizosaccharomyces pombe; source RHEA
CL(10:0/15:1(9Z)/18:1(11Z)/25:1(11Z)) => 2-MLCL(18:1(11Z)/25:1(11Z)/10:0/0:0); enzyme: Cardiolipin-specific deacylase 1, mitochondrial; found in 2 microbes, among them Saccharomyces cerevisiae, Schizosaccharomyces pombe; source RHEA
CL(10:0/15:1(9Z)/18:1(11Z)/25:1(9Z)) => 2-MLCL(18:1(11Z)/25:1(9Z)/10:0/0:0); enzyme: Cardiolipin-specific deacylase 1, mitochondrial; found in 2 microbes, among them Saccharomyces cerevisiae, Schizosaccharomyces pombe; source RHEA
CL(10:0/15:1(9Z)/18:1(11Z)/27:0) => 2-MLCL(18:1(11Z)/27:0/10:0/0:0); enzyme: Cardiolipin-specific deacylase 1, mitochondrial; found in 2 microbes, among them Saccharomyces cerevisiae, Schizosaccharomyces pombe; source RHEA
CL(10:0/15:1(9Z)/18:1(11Z)/27:1(11Z)) => 2-MLCL(18:1(11Z)/27:1(11Z)/10:0/0:0); enzyme: Cardiolipin-specific deacylase 1, mitochondrial; found in 2 microbes, among them Saccharomyces cerevisiae, Schizosaccharomyces pombe; source RHEA
CL(10:0/15:1(9Z)/18:1(11Z)/27:1(9Z)) => 2-MLCL(18:1(11Z)/27:1(9Z)/10:0/0:0); enzyme: Cardiolipin-specific deacylase 1, mitochondrial; found in 2 microbes, among them Saccharomyces cerevisiae, Schizosaccharomyces pombe; source RHEA
CL(10:0/15:1(9Z)/18:1(11Z)/29:0) => 2-MLCL(18:1(11Z)/29:0/10:0/0:0); enzyme: Cardiolipin-specific deacylase 1, mitochondrial; found in 2 microbes, among them Saccharomyces cerevisiae, Schizosaccharomyces pombe; source RHEA
CL(10:0/15:1(9Z)/18:1(9Z)/23:1(11Z)) => 2-MLCL(18:1(9Z)/23:1(11Z)/10:0/0:0); enzyme: Cardiolipin-specific deacylase 1, mitochondrial; found in 2 microbes, among them Saccharomyces cerevisiae, Schizosaccharomyces pombe; source RHEA
CL(10:0/15:1(9Z)/18:1(9Z)/23:1(9Z)) => 2-MLCL(18:1(9Z)/23:1(9Z)/10:0/0:0); enzyme: Cardiolipin-specific deacylase 1, mitochondrial; found in 2 microbes, among them Saccharomyces cerevisiae, Schizosaccharomyces pombe; source RHEA
CL(10:0/15:1(9Z)/18:1(9Z)/25:0) => 2-MLCL(18:1(9Z)/25:0/10:0/0:0); enzyme: Cardiolipin-specific deacylase 1, mitochondrial; found in 2 microbes, among them Saccharomyces cerevisiae, Schizosaccharomyces pombe; source RHEA
CL(10:0/15:1(9Z)/18:1(9Z)/25:1(11Z)) => 2-MLCL(18:1(9Z)/25:1(11Z)/10:0/0:0); enzyme: Cardiolipin-specific deacylase 1, mitochondrial; found in 2 microbes, among them Saccharomyces cerevisiae, Schizosaccharomyces pombe; source RHEA
CL(10:0/15:1(9Z)/18:1(9Z)/25:1(9Z)) => 2-MLCL(18:1(9Z)/25:1(9Z)/10:0/0:0); enzyme: Cardiolipin-specific deacylase 1, mitochondrial; found in 2 microbes, among them Saccharomyces cerevisiae, Schizosaccharomyces pombe; source RHEA
CL(10:0/15:1(9Z)/18:1(9Z)/27:0) => 2-MLCL(18:1(9Z)/27:0/10:0/0:0); enzyme: Cardiolipin-specific deacylase 1, mitochondrial; found in 2 microbes, among them Saccharomyces cerevisiae, Schizosaccharomyces pombe; source RHEA
CL(10:0/15:1(9Z)/18:1(9Z)/27:1(11Z)) => 2-MLCL(18:1(9Z)/27:1(11Z)/10:0/0:0); enzyme: Cardiolipin-specific deacylase 1, mitochondrial; found in 2 microbes, among them Saccharomyces cerevisiae, Schizosaccharomyces pombe; source RHEA
CL(10:0/15:1(9Z)/18:1(9Z)/27:1(9Z)) => 2-MLCL(18:1(9Z)/27:1(9Z)/10:0/0:0); enzyme: Cardiolipin-specific deacylase 1, mitochondrial; found in 2 microbes, among them Saccharomyces cerevisiae, Schizosaccharomyces pombe; source RHEA
CL(10:0/15:1(9Z)/18:1(9Z)/29:0) => 2-MLCL(18:1(9Z)/29:0/10:0/0:0); enzyme: Cardiolipin-specific deacylase 1, mitochondrial; found in 2 microbes, among them Saccharomyces cerevisiae, Schizosaccharomyces pombe; source RHEA
CL(10:0/15:1(9Z)/20:0/23:1(11Z)) => 2-MLCL(20:0/23:1(11Z)/10:0/0:0); enzyme: Cardiolipin-specific deacylase 1, mitochondrial; found in 2 microbes, among them Saccharomyces cerevisiae, Schizosaccharomyces pombe; source RHEA
CL(10:0/15:1(9Z)/20:0/23:1(9Z)) => 2-MLCL(20:0/23:1(9Z)/10:0/0:0); enzyme: Cardiolipin-specific deacylase 1, mitochondrial; found in 2 microbes, among them Saccharomyces cerevisiae, Schizosaccharomyces pombe; source RHEA
CL(10:0/15:1(9Z)/20:0/25:0) => 2-MLCL(20:0/25:0/10:0/0:0); enzyme: Cardiolipin-specific deacylase 1, mitochondrial; found in 2 microbes, among them Saccharomyces cerevisiae, Schizosaccharomyces pombe; source RHEA
CL(10:0/15:1(9Z)/20:0/25:1(11Z)) => 2-MLCL(20:0/25:1(11Z)/10:0/0:0); enzyme: Cardiolipin-specific deacylase 1, mitochondrial; found in 2 microbes, among them Saccharomyces cerevisiae, Schizosaccharomyces pombe; source RHEA
CL(10:0/15:1(9Z)/20:0/25:1(9Z)) => 2-MLCL(20:0/25:1(9Z)/10:0/0:0); enzyme: Cardiolipin-specific deacylase 1, mitochondrial; found in 2 microbes, among them Saccharomyces cerevisiae, Schizosaccharomyces pombe; source RHEA
CL(10:0/15:1(9Z)/20:0/27:0) => 2-MLCL(20:0/27:0/10:0/0:0); enzyme: Cardiolipin-specific deacylase 1, mitochondrial; found in 2 microbes, among them Saccharomyces cerevisiae, Schizosaccharomyces pombe; source RHEA
CL(10:0/15:1(9Z)/20:0/27:1(11Z)) => 2-MLCL(20:0/27:1(11Z)/10:0/0:0); enzyme: Cardiolipin-specific deacylase 1, mitochondrial; found in 2 microbes, among them Saccharomyces cerevisiae, Schizosaccharomyces pombe; source RHEA
CL(10:0/15:1(9Z)/20:0/27:1(9Z)) => 2-MLCL(20:0/27:1(9Z)/10:0/0:0); enzyme: Cardiolipin-specific deacylase 1, mitochondrial; found in 2 microbes, among them Saccharomyces cerevisiae, Schizosaccharomyces pombe; source RHEA
CL(10:0/15:1(9Z)/20:1(11Z)/23:1(11Z)) => 2-MLCL(20:1(11Z)/23:1(11Z)/10:0/0:0); enzyme: Cardiolipin-specific deacylase 1, mitochondrial; found in 2 microbes, among them Saccharomyces cerevisiae, Schizosaccharomyces pombe; source RHEA
CL(10:0/15:1(9Z)/20:1(11Z)/23:1(9Z)) => 2-MLCL(20:1(11Z)/23:1(9Z)/10:0/0:0); enzyme: Cardiolipin-specific deacylase 1, mitochondrial; found in 2 microbes, among them Saccharomyces cerevisiae, Schizosaccharomyces pombe; source RHEA
CL(10:0/15:1(9Z)/20:1(11Z)/25:0) => 2-MLCL(20:1(11Z)/25:0/10:0/0:0); enzyme: Cardiolipin-specific deacylase 1, mitochondrial; found in 2 microbes, among them Saccharomyces cerevisiae, Schizosaccharomyces pombe; source RHEA
CL(10:0/15:1(9Z)/20:1(11Z)/25:1(11Z)) => 2-MLCL(20:1(11Z)/25:1(11Z)/10:0/0:0); enzyme: Cardiolipin-specific deacylase 1, mitochondrial; found in 2 microbes, among them Saccharomyces cerevisiae, Schizosaccharomyces pombe; source RHEA
CL(10:0/15:1(9Z)/20:1(11Z)/25:1(9Z)) => 2-MLCL(20:1(11Z)/25:1(9Z)/10:0/0:0); enzyme: Cardiolipin-specific deacylase 1, mitochondrial; found in 2 microbes, among them Saccharomyces cerevisiae, Schizosaccharomyces pombe; source RHEA
CL(10:0/15:1(9Z)/20:1(11Z)/27:0) => 2-MLCL(20:1(11Z)/27:0/10:0/0:0); enzyme: Cardiolipin-specific deacylase 1, mitochondrial; found in 2 microbes, among them Saccharomyces cerevisiae, Schizosaccharomyces pombe; source RHEA
CL(10:0/15:1(9Z)/20:1(11Z)/27:1(11Z)) => 2-MLCL(20:1(11Z)/27:1(11Z)/10:0/0:0); enzyme: Cardiolipin-specific deacylase 1, mitochondrial; found in 2 microbes, among them Saccharomyces cerevisiae, Schizosaccharomyces pombe; source RHEA
CL(10:0/15:1(9Z)/20:1(11Z)/27:1(9Z)) => 2-MLCL(20:1(11Z)/27:1(9Z)/10:0/0:0); enzyme: Cardiolipin-specific deacylase 1, mitochondrial; found in 2 microbes, among them Saccharomyces cerevisiae, Schizosaccharomyces pombe; source RHEA
CL(10:0/15:1(9Z)/20:1(13Z)/23:1(11Z)) => 2-MLCL(20:1(13Z)/23:1(11Z)/10:0/0:0); enzyme: Cardiolipin-specific deacylase 1, mitochondrial; found in 2 microbes, among them Saccharomyces cerevisiae, Schizosaccharomyces pombe; source RHEA
CL(10:0/15:1(9Z)/20:1(13Z)/23:1(9Z)) => 2-MLCL(20:1(13Z)/23:1(9Z)/10:0/0:0); enzyme: Cardiolipin-specific deacylase 1, mitochondrial; found in 2 microbes, among them Saccharomyces cerevisiae, Schizosaccharomyces pombe; source RHEA
CL(10:0/15:1(9Z)/20:1(13Z)/25:0) => 2-MLCL(20:1(13Z)/25:0/10:0/0:0); enzyme: Cardiolipin-specific deacylase 1, mitochondrial; found in 2 microbes, among them Saccharomyces cerevisiae, Schizosaccharomyces pombe; source RHEA
CL(10:0/15:1(9Z)/20:1(13Z)/25:1(11Z)) => 2-MLCL(20:1(13Z)/25:1(11Z)/10:0/0:0); enzyme: Cardiolipin-specific deacylase 1, mitochondrial; found in 2 microbes, among them Saccharomyces cerevisiae, Schizosaccharomyces pombe; source RHEA
CL(10:0/15:1(9Z)/20:1(13Z)/25:1(9Z)) => 2-MLCL(20:1(13Z)/25:1(9Z)/10:0/0:0); enzyme: Cardiolipin-specific deacylase 1, mitochondrial; found in 2 microbes, among them Saccharomyces cerevisiae, Schizosaccharomyces pombe; source RHEA
CL(10:0/15:1(9Z)/20:1(13Z)/27:0) => 2-MLCL(20:1(13Z)/27:0/10:0/0:0); enzyme: Cardiolipin-specific deacylase 1, mitochondrial; found in 2 microbes, among them Saccharomyces cerevisiae, Schizosaccharomyces pombe; source RHEA
CL(10:0/15:1(9Z)/20:1(13Z)/27:1(11Z)) => 2-MLCL(20:1(13Z)/27:1(11Z)/10:0/0:0); enzyme: Cardiolipin-specific deacylase 1, mitochondrial; found in 2 microbes, among them Saccharomyces cerevisiae, Schizosaccharomyces pombe; source RHEA
CL(10:0/15:1(9Z)/20:1(13Z)/27:1(9Z)) => 2-MLCL(20:1(13Z)/27:1(9Z)/10:0/0:0); enzyme: Cardiolipin-specific deacylase 1, mitochondrial; found in 2 microbes, among them Saccharomyces cerevisiae, Schizosaccharomyces pombe; source RHEA
CL(10:0/15:1(9Z)/22:0/23:1(11Z)) => 2-MLCL(22:0/23:1(11Z)/10:0/0:0); enzyme: Cardiolipin-specific deacylase 1, mitochondrial; found in 2 microbes, among them Saccharomyces cerevisiae, Schizosaccharomyces pombe; source RHEA
CL(10:0/15:1(9Z)/22:0/23:1(9Z)) => 2-MLCL(22:0/23:1(9Z)/10:0/0:0); enzyme: Cardiolipin-specific deacylase 1, mitochondrial; found in 2 microbes, among them Saccharomyces cerevisiae, Schizosaccharomyces pombe; source RHEA
CL(10:0/15:1(9Z)/22:0/25:0) => 2-MLCL(22:0/25:0/10:0/0:0); enzyme: Cardiolipin-specific deacylase 1, mitochondrial; found in 2 microbes, among them Saccharomyces cerevisiae, Schizosaccharomyces pombe; source RHEA
CL(10:0/15:1(9Z)/22:0/25:1(11Z)) => 2-MLCL(22:0/25:1(11Z)/10:0/0:0); enzyme: Cardiolipin-specific deacylase 1, mitochondrial; found in 2 microbes, among them Saccharomyces cerevisiae, Schizosaccharomyces pombe; source RHEA
CL(10:0/15:1(9Z)/22:0/25:1(9Z)) => 2-MLCL(22:0/25:1(9Z)/10:0/0:0); enzyme: Cardiolipin-specific deacylase 1, mitochondrial; found in 2 microbes, among them Saccharomyces cerevisiae, Schizosaccharomyces pombe; source RHEA
CL(10:0/15:1(9Z)/22:1(11Z)/23:1(11Z)) => 2-MLCL(22:1(11Z)/23:1(11Z)/10:0/0:0); enzyme: Cardiolipin-specific deacylase 1, mitochondrial; found in 2 microbes, among them Saccharomyces cerevisiae, Schizosaccharomyces pombe; source RHEA
CL(10:0/15:1(9Z)/22:1(11Z)/23:1(9Z)) => 2-MLCL(22:1(11Z)/23:1(9Z)/10:0/0:0); enzyme: Cardiolipin-specific deacylase 1, mitochondrial; found in 2 microbes, among them Saccharomyces cerevisiae, Schizosaccharomyces pombe; source RHEA
CL(10:0/15:1(9Z)/22:1(11Z)/25:0) => 2-MLCL(22:1(11Z)/25:0/10:0/0:0); enzyme: Cardiolipin-specific deacylase 1, mitochondrial; found in 2 microbes, among them Saccharomyces cerevisiae, Schizosaccharomyces pombe; source RHEA
CL(10:0/15:1(9Z)/22:1(11Z)/25:1(11Z)) => 2-MLCL(22:1(11Z)/25:1(11Z)/10:0/0:0); enzyme: Cardiolipin-specific deacylase 1, mitochondrial; found in 2 microbes, among them Saccharomyces cerevisiae, Schizosaccharomyces pombe; source RHEA
CL(10:0/15:1(9Z)/22:1(11Z)/25:1(9Z)) => 2-MLCL(22:1(11Z)/25:1(9Z)/10:0/0:0); enzyme: Cardiolipin-specific deacylase 1, mitochondrial; found in 2 microbes, among them Saccharomyces cerevisiae, Schizosaccharomyces pombe; source RHEA
CL(10:0/15:1(9Z)/22:1(9Z)/23:1(11Z)) => 2-MLCL(22:1(9Z)/23:1(11Z)/10:0/0:0); enzyme: Cardiolipin-specific deacylase 1, mitochondrial; found in 2 microbes, among them Saccharomyces cerevisiae, Schizosaccharomyces pombe; source RHEA
CL(10:0/15:1(9Z)/22:1(9Z)/23:1(9Z)) => 2-MLCL(22:1(9Z)/23:1(9Z)/10:0/0:0); enzyme: Cardiolipin-specific deacylase 1, mitochondrial; found in 2 microbes, among them Saccharomyces cerevisiae, Schizosaccharomyces pombe; source RHEA
CL(10:0/15:1(9Z)/22:1(9Z)/25:0) => 2-MLCL(22:1(9Z)/25:0/10:0/0:0); enzyme: Cardiolipin-specific deacylase 1, mitochondrial; found in 2 microbes, among them Saccharomyces cerevisiae, Schizosaccharomyces pombe; source RHEA
CL(10:0/15:1(9Z)/22:1(9Z)/25:1(11Z)) => 2-MLCL(22:1(9Z)/25:1(11Z)/10:0/0:0); enzyme: Cardiolipin-specific deacylase 1, mitochondrial; found in 2 microbes, among them Saccharomyces cerevisiae, Schizosaccharomyces pombe; source RHEA
CL(10:0/15:1(9Z)/22:1(9Z)/25:1(9Z)) => 2-MLCL(22:1(9Z)/25:1(9Z)/10:0/0:0); enzyme: Cardiolipin-specific deacylase 1, mitochondrial; found in 2 microbes, among them Saccharomyces cerevisiae, Schizosaccharomyces pombe; source RHEA
CL(10:0/15:1(9Z)/23:1(11Z)/24:0) => 2-MLCL(23:1(11Z)/24:0/10:0/0:0); enzyme: Cardiolipin-specific deacylase 1, mitochondrial; found in 2 microbes, among them Saccharomyces cerevisiae, Schizosaccharomyces pombe; source RHEA
CL(10:0/15:1(9Z)/23:1(11Z)/24:1(11Z)) => 2-MLCL(23:1(11Z)/24:1(11Z)/10:0/0:0); enzyme: Cardiolipin-specific deacylase 1, mitochondrial; found in 2 microbes, among them Saccharomyces cerevisiae, Schizosaccharomyces pombe; source RHEA
CL(10:0/15:1(9Z)/23:1(11Z)/24:1(9Z)) => 2-MLCL(23:1(11Z)/24:1(9Z)/10:0/0:0); enzyme: Cardiolipin-specific deacylase 1, mitochondrial; found in 2 microbes, among them Saccharomyces cerevisiae, Schizosaccharomyces pombe; source RHEA
CL(10:0/15:1(9Z)/23:1(9Z)/24:0) => 2-MLCL(23:1(9Z)/24:0/10:0/0:0); enzyme: Cardiolipin-specific deacylase 1, mitochondrial; found in 2 microbes, among them Saccharomyces cerevisiae, Schizosaccharomyces pombe; source RHEA
CL(10:0/15:1(9Z)/23:1(9Z)/24:1(11Z)) => 2-MLCL(23:1(9Z)/24:1(11Z)/10:0/0:0); enzyme: Cardiolipin-specific deacylase 1, mitochondrial; found in 2 microbes, among them Saccharomyces cerevisiae, Schizosaccharomyces pombe; source RHEA
CL(10:0/15:1(9Z)/23:1(9Z)/24:1(9Z)) => 2-MLCL(23:1(9Z)/24:1(9Z)/10:0/0:0); enzyme: Cardiolipin-specific deacylase 1, mitochondrial; found in 2 microbes, among them Saccharomyces cerevisiae, Schizosaccharomyces pombe; source RHEA
CL(10:0/16:0/10:0/16:0) => 2-MLCL(10:0/0:0/10:0/16:0); enzyme: Cardiolipin-specific deacylase 1, mitochondrial; found in 2 microbes, among them Saccharomyces cerevisiae, Schizosaccharomyces pombe; source RHEA
CL(10:0/16:0/16:0/16:0) => 2-MLCL(10:0/0:0/16:0/16:0); enzyme: Cardiolipin-specific deacylase 1, mitochondrial; found in 2 microbes, among them Saccharomyces cerevisiae, Schizosaccharomyces pombe; source RHEA
CL(10:0/16:0/16:0/18:0) => 2-MLCL(10:0/0:0/16:0/18:0); enzyme: Cardiolipin-specific deacylase 1, mitochondrial; found in 2 microbes, among them Saccharomyces cerevisiae, Schizosaccharomyces pombe; source RHEA
CL(10:0/16:0/16:0/18:1(11Z)) => 2-MLCL(10:0/0:0/16:0/18:1(11Z)); enzyme: Cardiolipin-specific deacylase 1, mitochondrial; found in 2 microbes, among them Saccharomyces cerevisiae, Schizosaccharomyces pombe; source RHEA
CL(10:0/16:0/16:0/18:1(9Z)) => 2-MLCL(10:0/0:0/16:0/18:1(9Z)); enzyme: Cardiolipin-specific deacylase 1, mitochondrial; found in 2 microbes, among them Saccharomyces cerevisiae, Schizosaccharomyces pombe; source RHEA

Reaction type: Deacylation